Fatty acid biosynthesis in Clostridium botulinum (strain 657 / Type Ba4)

Class: Lipid metabolism

Member: Beta-ketoacyl-[acyl-carrier-protein] synthase III, gene fabH (CLJ_B3933), UniProt C3KWF7, EC 2.3.1.180
  malonyl-[ACP] + acetyl-CoA + H(+) = 3-oxobutanoyl-[ACP] + CO2 + CoA [RHEA:12080]
  Location: Cytoplasm
  Evidence for the pathway: by sequence model
